One subsystem of iIS312, a genome-scale metabolic model of Trypanosoma cruzi Dm28c: 2 reactions and 2 genes.

1. Succinyl-CoA ligase (GDP-forming), EC 6.2.1.4
   Coenzyme A + GTP + Succinate ⇌ GDP + Phosphate + Succinyl-CoA  (mitochondria)
   Genes: TCDM_04788

2. Malate dehydrogenase, EC 1.1.1.37, 1.1.1.299
   L-Malate + Nicotinamide adenine dinucleotide ⇌ H+ + Nicotinamide adenine dinucleotide - reduced + Oxaloacetate  (cytosol)
   Genes: TCDM_07857

Genes: TCDM_04788, TCDM_07857

Subsystem: *Citrate Cycle (TCA)